DNAJC7 (DnaJ (Hsp40) homolog, subfamily C, member 7)
Signalling relations curated in SPIKE. Organism: Homo sapiens.

- Interacts with: MKNK1 (Y2H) [PMID 20936779]; SMAD2 (Y2H) [PMID 15231748]; SMAD9 (IP) [PMID 15231748, 16189514]; ATG2A (IP) [PMID 20562859]; TAB1 (Y2H) [PMID 14743216, 17145710]; MAP3K3 (Y2H) [PMID 14743216, 17145710]; DISC1 (Y2H) [PMID 17043677, 17145710]; UBE4B [PMID 15189447]; HUS1 (IP) [PMID 16189514]; RAD9A (IP) [PMID 16189514]; RAD1 (IP) [PMID 16189514]